Galactose metabolism in Roseiflexus castenholzii (strain DSM 13941 / HLO8)

Class: Carbohydrate metabolism

Member: Galactokinase, gene galK (Rcas_0998), UniProt A7NI09, EC 2.7.1.6
  alpha-D-galactose + ATP = alpha-D-galactose 1-phosphate + ADP + H(+) [RHEA:13553]
  Location: Cytoplasm
  Evidence for the pathway: by sequence model
